SynGO synapse annotation of ACTN1
Organism: Homo sapiens
Type: Gene Ontology causal activity model
Rationale: Fig.1: "α-Actinin-1 CH1, CH2, and EF-Hand Domains Interact with PSD-95" Fig.2: "α-Actinin KD Reduces Synapse Density and Postsynaptic PSD-95 Content" Fig.6: "Molecular Replacement of α-Actinin with α-Actinin-1E53K or α-Actinin-1ED213,217KK and of PSD-95 with PSD-95K10E and PSD-95K11E Impairs Synaptic Localization of PSD-95 and AMPARs" Fig.7: "NMDA-Induced Ca2+ Influx Causes Disruption of the PSD-95-α-Actinin Interaction by Ca2+/CaM" Figure S2. "Knockdown of α-actinin reduces spine density without influencing the morphology of dendrites and spines". Experimental description: - "Dissociated hippocampal cultures were prepared from E18 embryonic rats of both sexes." - Species of over-expressed ACTN1 is not stated in the publication. The authors were contacted for additional information (dd 16/3/2018, [e-mail address]). Answer: "Dear Pim, The ACTN1 cDNA is of human origin (originally cloned here: Edlund et al Cell Motil Cytoskeleton. 2001 Mar . 48(3):190-200.). In case this is relevant for your database: please note that our paper does not show plain overexpression of ACTN1 but features "molecular replacement" by simultaneously knocking down ACTN1, ACTN2, and ACTN4. Best Lucas"
Gene products: ACTN1

Annotated activities:
1. structural constituent of postsynapse, enabled by ACTN1 [RNAi, cell-based assay, cell-free assay, confocal microscopy, direct assay, over expression analysis: PMID 29429936]
   occurs in: glutamatergic synapse (part of hippocampal formation) [PMID 29429936]